Target: SNRPN
Organism: Homo sapiens
Identifier: P63162
Protein name: Small nuclear ribonucleoprotein-associated protein N

Regulation collected from pathway and interaction resources:
1. MIB1 (E3 ubiquitin-protein ligase MIB1) inhibits SNRPN [SIGNOR; PMID 23615451]
2. PPM1G (Protein phosphatase 1G) activates SNRPN [SIGNOR; PMID 17984321]
3. Signalling regulators without a cited paper, each activates SNRPN: SRSF2, U2AF1, U2AF2 [Wang]
4. AR (Androgen receptor) regulates transcription of SNRPN [HTRIdb; PMID 20610535]
5. NRF1 (Nuclear respiratory factor 1) induces transcription of SNRPN [ExTRI, TRRUST, DoRothEA confidence D; PMID 16116039]
6. SP1 (Transcription factor Sp1) induces transcription of SNRPN [ExTRI, TRRUST, DoRothEA confidence D; PMID 16116039]
7. YY1 (Transcriptional repressor protein YY1) induces transcription of SNRPN [TRRUST, DoRothEA confidence D; PMID 16116039]
8. Binding partners, no direction known: ARL4D [HPRD, SPIKE; PMID 16169070]; CD2BP2 [DOMINO, HINT, IntAct, SPIKE; PMID 15105431, 33961781, 34133714]; GEMIN4 [HINT, SPIKE; PMID 17353931, 33961781, 17145710]; GIGYF2 [DOMINO, SPIKE; PMID 16120600]; HTATSF1 [HINT, IntAct, SPIKE; PMID 17353931, 33961781, 17145710]; LSM4 [HINT, IntAct, SPIKE; PMID 17353931, 33961781, 17145710]; PRPF3 [HINT, IntAct, SPIKE; PMID 17353931, 33961781, 17145710]; SF3B1 [HINT, IntAct, SPIKE; PMID 17353931, 33961781, 17145710]; SH3GL3 [HPRD, SPIKE; PMID 16169070, 16713569]; SNRPA [HINT, Wang; PMID 33961781, 34133714]; SNRPB2 [HINT, IntAct, SPIKE, Wang; PMID 17353931, 33961781, 17145710]; SNRPD1 [HINT, Wang; PMID 33961781, 9417867]; SNRPD3 [HINT, Wang; PMID 33961781, 9417867]; TP53 [HPRD, SPIKE; PMID 16169070, 16713569]

Intercellular roles and location: intracellular